# Methyl-CpG-binding domain protein 2 (gene MBD2, UniProt Q9UBB5, HMDBP02250, locus 18q21); also called DMTase, Demethylase, Methyl-CpG-binding protein MBD2

Organism: Homo sapiens
Location: Nucleus
General function: Involved in DNA binding
Specific function: Binds CpG islands in promoters where the DNA is methylated at position 5 of cytosine within CpG dinucleotides. Binds hemi-methylated DNA as well. Recruits histone deacetylases and DNA methyltransferases. Acts as transcriptional repressor and plays a role in gene silencing. Isoform 1 may enhance the activation of some unmethylated cAMP-responsive promoters. Reports about DNA demethylase activity of isoform 2 are contradictory
Domains: MBD (PF01429)

## Associated metabolites
Cyclic AMP; Cytosine; CpG dinucleotides

## Gene Ontology
Component: membrane-bounded organelle; nucleus; intracellular membrane-bounded organelle; organelle
Function: binding; nucleic acid binding; dna binding

## References
PMID 15489334, PMID 18669648, PMID 19690332, PMID 17081983, PMID 19413330, PMID 9774669, PMID 10441743, PMID 10050851, PMID 10471499, PMID 10947852, PMID 10950960, PMID 11102443, PMID 11553631, PMID 12183469, PMID 12588985, PMID 12665568